gabrg2 (ZFIN:ZDB-GENE-091118-65)
GO-CAM causal activity model. Organism: Danio rerio.

Annotated activities:
- gabrg2 acts causally upstream of or within protein heterotrimerization [direct assay: PMID 30580138]
Other statements:
- gabrg2 (contributes to GABA-gated chloride ion channel activity) [direct assay: PMID 30580138]